Reaction: D-5-Monosubstituted-Hydantoins = L-5-Monosubstituted-Hydantoins
Not balanced or not checked.

The same reaction in each source database:
- ModelSEED: D-5-Monosubstituted-Hydantoins = L-5-Monosubstituted-Hydantoins

Names: hydantoin racemase; 5'-monosubstituted-hydantoin racemase; D-5-monosubstituted-hydantoin racemase; HyuA; HyuE; RXN-9781.c
EC numbers: 5.1.99.5 (hydantoin racemase)
Source identifiers: ModelSEED rxn25836
MetaNetX MNXR177584
